Apoptosis leads to N/A, Neurodegeneration
Key event relationship 2967, AOP-Wiki
Upstream event: Apoptosis
Downstream event: N/A, Neurodegeneration

Taxa (evidence): Rattus norvegicus (high), Homo sapiens (high), Mus musculus (moderate)
Life stages: All life stages (moderate)
Sex: Unspecific (moderate)

Part of:
- Activation of MEK-ERK1/2 leads to deficits in learning and cognition via ROS and apoptosis (AOP 500)

Description:
In the central nervous system (CNS), neuronal apoptosis is a physiological process that is an integral part of neurogenesis, and aberrant apoptosis has been implicated in the pathogenesis of neurodegeneration (Okouchi et al., 2007).

Evidence collection:
This KER was identified as part of an Environmental Protection Agency effort to represent putative AOPs from peer-reviewed literature which were heretofore unrepresented in the AOP-Wiki. The KER is referenced in publications which were cited in the originating work for the putative AOP "Activation of MEK-ERK1/2 leads to deficits in learning and cognition via ROS and apoptosis", Katherine von Stackelberg & Elizabeth Guzy & Tian Chu & Birgit Claus Henn, 2015. Exposure to Mixtures of Metals and Neurodevelopmental Outcomes: A Multidisciplinary Review Using an Adverse Outcome Pathway Framework, Risk Analysis, John Wiley & Sons, vol. 35(6), pages 971-1016, June.
This evidence was assembled from a literature search relying on standard search engines such as PubMed, Web of Science, Google Scholar, Environmental Index, Scopus, Toxline, and Toxnet and the search strategy included terms related to metal mixtures, individual metals (e.g., arsenic, lead, manganese, and cadmium), neurodevelopmental health outcomes, and associated Medical Subject Headings (MeSH) terms.

Biological plausibility:
During the development of the nervous system, an excessive number of neurons is produced. This massive overproduction of neurons is followed by a programmed demise of roughly one half of the originally produced cells (Okouchi et al., 2007). The precisely controlled process is referred to as naturally occurring neuronal death which is a highly conserved cellular mechanism in diverse organisms, ranging from invertebrate species such as the nematode (Okouchi et al., 2007), Caenorhabditis elegans, and insects, to nearly all of the studied vertebrate species (Mishima et al., 1999). Natural neuronal death is be lieved to mold the nervous system’s cellular structure and function (Okouchi et al., 2007).
As axons extend, they also bifurcate with each branch forming of its own growth cone, a process that is also regulated by apoptosis (Chen et al., 2020). Under normal conditions, a low level of caspase maintains a balance between growth cone attraction and repulsion and inhibits axon extension; however, in PTSD, apoptosis is enhanced in key brain regions and caspase activation alters growth cone trajectory and dendritic pruning, leading to axon misguidance and dendrite degeneration. The combined outcome of these processes is the formation of fewer or incorrect synapses in PTSD that are defective in information transmission and cause abnormalities in memory and behavior (Chen et al., 2020).

Empirical evidence:
Rai, Nagendra Kumar, et al. (2013) concluded that the metal mixture arsenic, lead, and cadmium (a) induced dose-dependent modulation in the expression levels of myelin and axon proteins leading to hypo-myelination in cortex; (b) reduced axon area and myelin density in O.N.; and (c) attenuated RGC-differentiation in retina. Apoptosis in the oligodendrocytes, axonal neurons and RGCs promoted the MM-mediated white matter damage.
Increased apoptosis in MBP and NF damage the white matter of CNS (Petzold et al., 2011; Pun et al., 2011). In consistence, Rai, Nagendra Kumar, et al. (2013) found that the impairment in postnatal oligodendrocytes and axons further increased cellular apoptosis in the brain and O.N. The neuroaxonal degeneration in the retina also involved a rise in apoptosis in Brn3b and NF. During development, Brn3b is crucial for RGC survival, and its apoptosis may affect the expression of several genes linked with axonal integrity and function (Pan, et al., 2005). Therefore, the increased MM-related apoptosis to axonal neurons in the retina could be the fallout of RGC damage (Rai et al., 2013). Altogether, the MM, in all probability, elevates the apoptosis-mediated pruning of the myelinating cells during CNS development (Rai et al., 2013).
In the context of an Alzheimer's disease brain; compelling evidence of apoptotic involvement comes from studies of Rohn et al., (2002) who demonstrated the activation of mitochondrial and receptor-mediated apoptotic pathways in AD hippocampal brain sections wherein active caspase 9 was co-localized with active caspase 8 (Okouchi et al., 2007). Moreover, the distribution of caspase-cleaved fragments of tau suggests that the activation of caspases preceded the formation of neurofibrillary tangles in brains of AD patients (Chiueh et al., 2000). In addition, the intracellular amyloid �beta peptide 1-42 (A beta (1-42)) has been shown to induce human neuronal cell apoptosis through Bax activation that resulted in cytochrome c release and activation of caspase 6 (Zhang et al., 2002).
The participation of apoptosis in disease pathogenesis in humans is supported by the demonstration of caspases 1, 3, 8, and 9, and cytochrome c activation in the brains of Huntington Disease patients (Kiechle et al., 2022; Teng et al., 2006; Sanchez et al., 1999).
The involvement of hippocampal neuronal apoptosis in diabetic encephalopathy has been demonstrated in diabetic animal models (Li et al., 2005), and evidence of classical apoptosis was associated with decreased neuronal densities, and learning and cognitive deficits (Sima and Li 2005).
Cognitive impairment in BB/Wor rats is associated with evidence of classical apoptosis in the hippocampus, including DNA fragmentation, positive TUNEL staining, elevated Bax/Bcl-x ratio, increased caspase 3 activities and decreased neuronal densities (Li et al., 2002), common features in diabetic encephalopathy.
Notable among endogenous antioxidants, is estradiol, with proven effectiveness against �beta-amyloid-induced neuronal apoptosis in in vitro models of AD and PD (Gandy 2003; Yao et al., 2007). Accelerated beta�-amyloid plaque formation in animal models of AD is associated with brain estradiol deficiency (Gandy 2003). Estradiol mediates its effect by binding to the estrogen receptor, and targets a plethora of prosurvival cellular processes (Okouchi et al., 2007). These include neuronal expression of Bcl-2 members, upregulation of antioxidant proteins such as TRX, MnSOD, and nNOS, Akt signaling, and inhibition of transcriptional and apoptotic activity of the APPct complex (Yao et al., 2007; Bao et al., 2007; Chiueh et al., 2003; Koh et al., 2006). Melatonin is another naturally occurring neuroprotectant that decreases amyloid fibril formation (Pappolla et al., 1998) and attenuates neuronal apoptosis in in vitro and animal models of AD and PD (Chiueh et al., 2000; Deigner et al., 2000; Matsubara et al., 2003). Its neuroprotective effects appear to be the result of antioxidant and anti-amyloidogenic properties (Pappolla et al., 2002) and are independent of binding to membrane receptors (Okouchi et al., 2007).

Uncertainties and inconsistencies:
While the molecular mechanisms underlying neuronal apoptosis and diabetic encephalopathy remain unresolved, it appears that diabetes-associated perturbations in the insulin/IGF system and hyperglycemia may play prominent roles (Li and Sima 2004).

References:
A. Petzold, et al. In vivo monitoring of neuronal loss in traumatic brain injury: a microdialysis study Brain, 134 (Pt 2) (2011), pp. 464-483
Bao J, Cao C, Zhang X, Jiang F, Nicosia SV, and Bai W. Suppression of beta-amyloid precursor protein signaling into the nucleus by estrogens mediated through complex formation between the estrogen receptor and Fe65. Mol Cell Biol 27: 1321–1333, 2007.
Chen, Xinzhao, et al. "Synapse impairment associated with enhanced apoptosis in post‐traumatic stress disorder." Synapse 74.2 (2020): e22134.
Chiueh C, Lee S, Andoh T, and Murphy D. Induction of antioxidative and antiapoptotic thioredoxin supports neuroprotective hypothesis of estrogen. Endocrine 21: 27–31, 2003.
Chiueh CC, Andoh T, Lai AR, Lai E, and Krishna G. Neuroprotective strategies in Parkinson’s disease: protection against progressive nigral damage induced by free radicals. Neurotox Res 2: 293–310, 2000.
Deigner HP, Haberkorn U, and Kinscherf R. Apoptosis modulators in the therapy of neurodegenerative diseases. Expert Opin Investig Drugs 9: 747–764, 2000.
Gandy S. Estrogen and neurodegeneration. Neurochem Res 28: 1003–1008, 2003.
Kiechle T, Dedeoglu A, Kubilus J, Kowall NW, Beal MF, Friedlander RM, Hersch SM, and Ferrante RJ. Cytochrome C and caspase-9 expression in Huntington’s disease. Neuromolec Med 1: 183–195, 2002.
Koh PO, Won CK, and Cho JH. Estradiol prevents the injury-induced decrease of Akt/glycogen synthase kinase 3beta phosphorylation. Neurosci Lett 404: 303–308, 2006.
L. Pan, et al. Functional equivalence of Brn3 POU-domain transcription factors in mouse retinal neurogenesis Development, 132 (4) (2005), pp. 703-712
Li ZG and Sima AA. C-peptide and central nervous system complications in diabetes. Exp Diabesity Res 5: 79–90, 2004.
Li ZG, Zhang W, and Sima AA. The role of impaired insulin/IGF action in primary diabetic encephalopathy. Brain Res 1037: 12–24, 2005.
Li ZG, Zhang W, Grunberger G, and Sima AA. Hippocampal neuronal apoptosis in type 1 diabetes. Brain Res 946: 221–231, 2002.
Matsubara E, Bryant-Thomas T, Pacheco Quinto J, Henry TL, Poeggeler B, Herbert D, Cruz–Sanchez F, Chyan YJ, Smith MA, Perry G, Shoji M, Abe K, Leone A, Grundke–Ikbal I, Wilson GL, Ghiso J, Williams C, Refolo LM, Pappolla MA, Chain DG, and Neria E. Melatonin increases survival and inhibits oxidative and amyloid pathology in a transgenic model of Alzheimer’s disease. J Neurochem 85: 1101–1108, 2003.
Mishima K, Tozawa T, Satoh K, Matsumoto Y, Hishikawa Y, and Okawa M. Melatonin secretion rhythm disorders in patients with senile dementia of Alzheimer’s type with disturbed sleep-waking. Biol Psychiatry 45: 417–421, 1999
Okouchi, Masahiro, et al. "Neuronal apoptosis in neurodegeneration." Antioxidants & redox signaling 9.8 (2007): 1059-1096.
P.B. Pun, et al. Low level primary blast injury in rodent brain Front. Neurol., 2 (2011), p. 19
Pappolla M, Bozner P, Soto C, Shao H, Robakis NK, Zagorski M, Frangione B, and Ghiso J. Inhibition of Alzheimer beta-fibrillogenesis by melatonin. J Biol Chem 273: 7185–7188, 1998
Pappolla MA, Simovich MJ, Bryant–Thomas T, Chyan YJ, Poeggeler B, Dubocovich M, Bick R, Perry G, Cruz–Sanchez F, and Smith MA. The neuroprotective activities of melatonin against the Alzheimer beta-protein are not mediated by melatonin membrane receptors. J Pineal Res 32: 135–142, 2002.
Rai, Nagendra Kumar, et al. "Exposure to As, Cd and Pb-mixture impairs myelin and axon development in rat brain, optic nerve and retina." Toxicology and applied pharmacology 273.2 (2013): 242-258.
Rohn TT, Rissman RA, Davis MC, Kim YE, Cotman CW, and Head E. Caspase-9 activation and caspase cleavage of tau in the Alzheimer’s disease brain. Neurobiol Dis 11: 341–354, 2002
Sanchez I, Xu CJ, Juo P, Kakizaka A, Blenis J, and Yuan J. Caspase-8 is required for cell death induced by expanded polyglutamine repeats. Neuron 22: 623–633, 1999.
Sima AA and Li ZG. The effect of C-peptide on cognitive dysfunction and hippocampal apoptosis in type 1 diabetic rats. Diabetes 54: 1497–1505, 2005.
Teng X, Sakai T, Liu L, Sakai R, Kaji R, and Fukui K. Attenuation of MPTP-induced neurotoxicity and locomotor dysfunction in Nucling-deficient mice via suppression of the apoptosome pathway. J Neurochem 97: 1126–1135, 2006.
Yao M, Nguyen TV, and Pike CJ. Estrogen regulates Bcl-w and Bim expression: role in protection against beta-amyloid peptide induced neuronal death. J Neurosci 27:1422–1433, 2007.
Zhang Y, McLaughlin R, Goodyer C, and LeBlanc A. Selective cytotoxicity of intracellular amyloid peptide1-42 through p53 and Bax in cultured primary human neurons. J Cell Biol 156: 519–529, 2002.